An enzyme

Name of this enzyme: Transferred to 1.21.99.3
EC 1.97.1.11
Class: Oxidoreductases > Other oxidoreductases > Sole sub-subclass for oxidoreductases that do not belong in the other subclasses

[Comment]
Transferred entry: thyroxine 5-deiodinase. Now EC 1.21.99.3 thyroxine 5-deiodinase.

[History]
EC 1.97.1.11 created 2003, deleted 2015
